Pathway figure: Intersection of the FGFR3 and CNP-NPR-B Pathways
Paper: C-Type Natriuretic Peptide Derivatives: Orthopaedic Implications in Achondroplasia. Emily Qian, et al. J Pediatr Soc North Am. 2026 May;15(NA). PMC13101282, F1
Possible Homo sapiens genes, matched automatically to the figure's text: FGFR3, STAT1, RAF1, CNP
Possible Mus musculus genes, matched automatically to the figure's text: Fgfr3, Stat1, ras, Raf1, Cnp

Caption: Intersection of the FGFR3 and CNP-NPR-B Pathways. The solid lines indicate downstream effects of activated FGFR3, while the dotted lines demonstrate the downstream effects of activation of the CNP-NPR-B pathway within a growth plate chondrocyte. The CNP-NPR-B counteracts FGFR3 at the level of RAF1 signaling to attenuate MAPK signaling (MEK1/2 and ERK1/2), thereby resulting in increased proliferation, differentiation, and production of matrix proteins. CNP, C-type natriuretic peptide; NPR-B, natriuretic peptide receptor-B; MAPK, mitogen-activated protein kinase
